ModelSEED biochemistry: compounds

Sialyl-Tn-Antigen (cpd36359): formula C22H34N3O15R3, charge 0; SMILES *[NH2+][C@H](C(*)=O)C(*)O[C@H]1O[C@H](CO[C@]2(C(=O)[O-])C[C@H](O)[C@@H](NC(C)=O)[C@H]([C@H](O)[C@H](O)CO)O2)[C@H](O)[C@H](O)[C@H]1NC(C)=O; synonyms a sialyl-Tn antigen; an N-acetyl-alpha-neuraminyl-(2->6)-N-acetyl-alpha-D-galactosalaminyl-[glycoprotein]; an sTn antigen; MetaCyc Sialyl-Tn-Antigen; reaction: CMP-N-acetylneuraminate + D-Gal-NAc--Glycoproteins <=> CMP + H+ + Sialyl-Tn-Antigen (rxn47388)
Membrane-Compartments (cpd36360): synonyms a membrane compartment; MetaCyc Membrane-Compartments; reaction: H2O + ATP <=> ADP + Phosphate + H+ + Membrane-Compartments (rxn46322)
Phthiodiolenone-A (cpd36361): formula C27H51O3R, charge 0; SMILES *CCCCCCCCCCCCCCC[C@@H](O)C[C@H](O)CCC/C=C(\C)C(=O)CC; synonyms a phthiodiolenone A; MetaCyc Phthiodiolenone-A; reaction: H+ + Carboxyphthiodiolenones <=> CO2 + Phthiodiolenone-A (rxn47462)
3-Phospho-DNA (cpd36366): synonyms a 3'-phospho-[DNA]; MetaCyc 3-Phospho-DNA; reaction: H2O + DNA-Cytosines <=> 3-Phospho-DNA + DNA-with-5-prime-deoxycytosine (rxn43866)
Proteins-with-N-terminal-L-arginine (cpd36367): formula C8H17N5O2R2, charge 2; SMILES *C(=O)[C@H](*)NC(=O)[C@@H]([NH3+])CCC[NH+]=C(N)N; synonyms N-terminal L-arginyl-L-alpha-amino acid residue; a [protein] with an N-terminal L-arginine; MetaCyc Proteins-with-N-terminal-L-arginine; ChEBI 83562; reaction: H2O + Proteins-with-N-terminal-L-arginine <=> L-Arginine + N-Terminal amino acid (rxn47661)
Peptidyl-Dipeptidase-A-Substrates (cpd36369): formula C6H7N3O4R4, charge 0; SMILES *[NH2+][C@@H](*)C(=O)N[C@@H](*)C(=O)N[C@@H](*)C(=O)[O-]; synonyms a peptidyl-dipeptidase A substrate; MetaCyc Peptidyl-Dipeptidase-A-Substrates; reaction: H2O + Peptidyl-Dipeptidase-A-Substrates <=> DIPEPTIDES + Peptides-holder (rxn43613)
N-pentasaccharide-protein-H-volcanii (cpd36371): formula C35H50N2O30R2, charge -2; SMILES *[NH2+][C@@H](CC(=O)N[C@@H]1O[C@H](CO)[C@@H](O[C@@H]2O[C@H](C(=O)[O-])[C@@H](O[C@H]3O[C@H](C(=O)[O-])[C@H](O[C@@H]4O[C@H](C(=O)[O-])[C@@H](OC)[C@H](O)[C@H]4O[C@@H]4O[C@H](CO)[C@@H](O)[C@H](O)[C@@H]4O)[C@H](O)[C@H]3O)[C@H](O)[C@H]2O)[C@H](O)[C@H]1O)C(*)=O; synonyms an [H. volcanii protein]-L-asparagine-[pentasaccharide]; beta-D-Man-(1->2)-[methyl-O-4]-beta-D-GlcA-(1->4)-alpha-D-GalA-(1->4)-beta-D-GlcA-(1->4)-beta-D-Glc-Asn-[protein]; MetaCyc N-pentasaccharide-protein-H-volcanii; reaction: beta-D-mannosyl-(C55 omega-saturated dolichyl phosphate) + N-tetrasaccharide-protein-H-volcanii <=> H+ + omega-saturated C55 dolichol phosphate + N-pentasaccharide-protein-H-volcanii (rxn45814)
Glycyl-DhbF (cpd36372): formula C16H30N4O9PR2S, charge 1; SMILES *[NH2+][C@@H](COP(=O)([O-])OCC(C)(C)[C@@H](O)C(=O)NCCC(=O)NCCSC(=O)C[NH3+])C(*)=O; synonyms a glycyl-[DhbF non-ribosomal peptide synthase]; MetaCyc Glycyl-DhbF; reaction: 2,3-dihydroxybenzoate-VibB + Glycyl-DhbF <=> ACP + DHB-glycyl-DhbF (rxn42579)
Acharan-L-iduronate (cpd36377): formula C14H20NO12R2, charge -1; SMILES *O[C@@H]1O[C@@H](C(=O)[O-])[C@@H](O[C@H]2O[C@H](CO)[C@@H](O*)[C@H](O)[C@H]2NC(C)=O)[C@H](O)[C@H]1O; synonyms an [acharan]-alpha-L-iduronate; MetaCyc Acharan-L-iduronate; reaction: Heparosan-D-glucuronate <=> Acharan-L-iduronate (rxn47620)
N-terminal-N-Ac-L-Serine-Histone-4 (cpd36381): formula C5H8NO3R, charge 0; SMILES *C(=O)[C@H](CO)NC(C)=O; synonyms an N-terminal Nalpha-acetyl-L-seryl-[histone H4]; MetaCyc N-terminal-N-Ac-L-Serine-Histone-4; reaction: Acetyl-CoA + N-terminal-L-Serine-Histone-H4 <=> CoA + H+ + N-terminal-N-Ac-L-Serine-Histone-4 (rxn45539)
Dynein-Microtubles-Complex (cpd36386): synonyms a dynein-microtuble complex; MetaCyc Dynein-Microtubles-Complex
O-galactofuranose2-Mannose2-Glycans (cpd36392): formula C27H44NO23R3, charge 0; SMILES *N[C@H](C(=O)O*)C(*)O[C@H]1O[C@H](CO[C@H]2O[C@H](CO[C@@H]3O[C@@H]([C@@H](CO)O[C@@H]4O[C@@H]([C@H](O)CO)[C@H](O)[C@H]4O)[C@H](O)[C@H]3O)[C@@H](O)[C@H](O)[C@@H]2O)[C@@H](O)[C@H](O)[C@@H]1O; synonyms a beta-D-galactofuranosyl-(1->5)-beta-D-galactofuranosyl-(1->6)-alpha-D-mannosyl-(1->6)-alpha-D-mannosyl-[protein]; beta-D-Galf-(1->5)-beta-D-Galf-(1->6)-alpha-D-Man-(1->6)-alpha-Man-[protein]; MetaCyc O-galactofuranose2-Mannose2-Glycans; reaction: UDP-D-galacto-1,4-furanose + O-galactofuranose-Mannose2-Glycans <=> UDP + H+ + O-galactofuranose2-Mannose2-Glycans (rxn41026)
Pseudomonoyl-CoAs (cpd36393): formula C47H73N7O23P3R2S, charge -4; SMILES *[C@]1(CC2*C2[C@@H](C)[C@H](C)O)CO[C@@H](C/C(C)=C/C(=O)OCCCCCCCCC(=O)SCCNC(=O)CCNC(=O)[C@H](O)C(C)(C)COP(=O)([O-])OP(=O)([O-])OC[C@H]2O[C@@H](n3cnc4c(N)ncnc43)[C@H](O)[C@@H]2OP(=O)([O-])[O-])[C@H](O)[C@@H]1O; synonyms a pseudomonoyl-CoA; mupirocin-CoA; MetaCyc Pseudomonoyl-CoAs; reaction: ATP + CoA + Pseudomonic-Acids <=> PPi + AMP + Pseudomonoyl-CoAs (rxn45525)
GlcNAc-Gro-P-n-Gro-P-Glc2-DAG (cpd36394): formula C34H56NO35P3R3, charge -3; SMILES *OC[C@H](COP(=O)([O-])OC[C@@H](O)COP(=O)([O-])OC[C@@H](O)COP(=O)([O-])OC[C@H]1O[C@@H](OC[C@H]2O[C@@H](OC[C@@H](COC(*)=O)OC(*)=O)[C@H](O)[C@@H](O)[C@@H]2O)[C@H](O)[C@@H](O)[C@@H]1O)O[C@H]1O[C@H](CO)[C@@H](O)[C@H](O)[C@H]1NC(C)=O; synonyms 1,2-diacyl-3-O-[6-O-(2-O-N-acetyl-alpha-D-glucosamine-sn-glycerol phospho)n-(sn-glycerol phospho)-(beta-D-glucopyranosyl-(1->6)-O-beta-D-glucopyranosyl)]-sn-glycerol; MetaCyc GlcNAc-Gro-P-n-Gro-P-Glc2-DAG; reaction: 1-Phosphatidyl-2-O-D-Ala-Glycerol + GlcNAc-Gro-P-n-Gro-P-Glc2-DAG <=> L-1-PHOSPHATIDYL-GLYCEROL + Type-I-LTA (rxn42675)
Cypemycin-N-Z-ethenethiol (cpd36396): formula C16H28N4O3RS, charge 1; SMILES *[NH2+][C@H]1CS/C=C\NC(=O)[C@@H](C(C)C)NC(=O)[C@H](CC(C)C)NC1=O; synonyms a C-terminal C3.19,S21-[cyclocypemycin]-L-Ala-L-Leu-L-valinamide; MetaCyc Cypemycin-N-Z-ethenethiol; reaction: H+ + Acceptor + Cypemycin-C-Terminal-Cys <=> CO2 + H2S + Donor-H2 + Cypemycin-N-Z-ethenethiol (rxn41491)
Aromatic-L-Amino-Acids (cpd36397): formula C2H4NO2R, charge 0; SMILES *[C@H]([NH3+])C(=O)[O-]; synonyms an aromatic L-amino acid; MetaCyc Aromatic-L-Amino-Acids; reaction: H2O + H+ + N-Acyl-L-amino acid <=> Carboxylates + Aromatic-L-Amino-Acids (rxn42959)
L-leucyl-L-arginyl-Protein (cpd36398): formula C12H26N5O2R, charge 2; SMILES *C(=O)[C@H](CCC[NH+]=C(N)N)NC(=O)[C@@H]([NH3+])CC(C)C; synonyms L-leucyl-L-arginyl-[protein]; Leu-Arg(2+) group; N-terminal L-leucyl-L-arginine residue; a [protein] N-terminal L-leucyl-L-arginine; leucylarginyl(2+) group; MetaCyc L-leucyl-L-arginyl-Protein; ChEBI 133044; reaction: Charged-LEU-tRNAs + Protein-N-terminal-L-Arginine <=> LEU-tRNAs + L-leucyl-L-arginyl-Protein (rxn40583)
Cyclic-N6-threonylcarbamoyl-A37-tRNAs (cpd36399): formula C15H15N6O13P2R2, charge -3; SMILES *OP(=O)([O-])OC[C@H]1O[C@@H](n2cnc3c(Nc4nc(C(C)O)c([O-])o4)ncnc32)[C@H](O)[C@@H]1OP(=O)([O-])O*; synonyms a cyclic N6-L-threonylcarbamoyladenosine 37 in tRNA; ct6A37 tRNA; MetaCyc Cyclic-N6-threonylcarbamoyl-A37-tRNAs; reaction: ATP + N6-L-threonylcarbamoyladenine37-tRNAs <=> ADP + Phosphate + H+ + Cyclic-N6-threonylcarbamoyl-A37-tRNAs (rxn48542)
CMC-dextrins (cpd36405): formula C32H44O27R2, charge -4; SMILES *[C@H]1[C@H](O)[C@@H](O)[C@H](O[C@H]2[C@H](OCC(=O)[O-])[C@@H](O)[C@H](O[C@H]3[C@H](O)[C@@H](OCC(=O)[O-])[C@H](O[C@H]4[C@H](O)[C@@H](O)[C@H](*)O[C@@H]4COCC(=O)[O-])O[C@@H]3CO)O[C@@H]2CO)O[C@@H]1COCC(=O)[O-]; synonyms (carboxymethyl)cellodextrin; MetaCyc CMC-dextrins; reaction: H2O + Carboxymethylcellulose <=> 2 CMC-dextrins (rxn42337)
AcDMPT-PhsA (cpd36406): formula C20H35N4O12P2R2S, charge -1; SMILES *[NH2+][C@@H](COP(=O)([O-])OCC(C)(C)[C@@H](O)C(=O)NCCC(=O)NCCSC(=O)[C@H](CC[PH](=O)[O-])NC(C)=O)C(*)=O; synonyms N-acetyldemethylphosphinothricinyl-[PhsA non-ribosomal peptide synthase]; MetaCyc AcDMPT-PhsA; reaction: AcDMPT-PhsA + L-Alanyl-PhsB <=> H+ + ACP (rxn41057)
Proteins-Basic-C-terminal-Amino-Acids (cpd36410): formula C4H5N2O3R3, charge 0; SMILES *[NH2+][C@@H](*)C(=O)N[C@@H](*)C(=O)[O-]; synonyms a protein with a basic C-terminal amino-acid; MetaCyc Proteins-Basic-C-terminal-Amino-Acids; reaction: H2O + Proteins-Basic-C-terminal-Amino-Acids <=> Basic-Amino-Acids + Peptides-holder (rxn45688)
Plasmanylcholine (cpd36411): formula C10H20NO7PR2, charge 0; SMILES *COC[C@H](COP(=O)([O-])OCC[N+](C)(C)C)OC(*)=O; synonyms a 1-alkyl-2-acylglycerophosphocholine; a 2-acyl-1-alkyl-sn-glycero-3-phosphocholine; a plasmanylcholine; an O-1-alkyl-2-acyl-sn-glycero-3-phosphocholine; MetaCyc Plasmanylcholine; reaction: CDPcholine + 1-Alkyl-2-acyl-glycerol <=> CMP + H+ + Plasmanylcholine (rxn42673)
Compound-I (cpd36415): formula C3H12FeN5O2R2S, charge 4; SMILES *N[C@@H](C[S][Fe+4]([NH2])([NH2])([NH2])([NH2])=[O])C(*)=O; synonyms compound I; MetaCyc Compound-I; reaction: H2O2 + 2 VA* + Compound-III <=> 3 H2O + 2 Veratraldehyde + Compound-I (rxn46438)
CPD-16987 (cpd36420): formula C5H7O2R, charge 0; SMILES */C=C/C(=O)C(C)O; synonyms a (3R,4E)-3-hydroxy-2-keto-alk-4-ene; MetaCyc CPD-16987; reaction: Pyruvate + H+ + Alk-2-enals <=> CO2 + CPD-16987 (rxn47936)
GlcNAc-b2-GlcNAc-b6-O-D-mannosyl-Protein (cpd36421): formula C25H41N3O17R3, charge 1; SMILES *[NH2+][C@H](C(*)=O)C(*)O[C@H]1O[C@H](CO[C@@H]2O[C@H](CO)[C@@H](O)[C@H](O)[C@H]2NC(C)=O)[C@@H](O)[C@H](O)[C@@H]1O[C@@H]1O[C@H](CO)[C@@H](O)[C@H](O)[C@H]1NC(C)=O; synonyms a 3-O-{beta-D-GlcNAc-(1->2)-[beta-D-GlcNAc-(1->6)-]-alpha-D-mannosyl}-(Ser/Thr)-[protein]; core M2; MetaCyc GlcNAc-b2-GlcNAc-b6-O-D-mannosyl-Protein; reaction: UDP-N-acetylglucosamine + GlcNAc-b2-O-D-mannosyl-Protein <=> UDP + H+ + GlcNAc-b2-GlcNAc-b6-O-D-mannosyl-Protein (rxn44315)
Farnesylated-CAAX-proteins (cpd36422): formula C26H38N5O6R5S, charge 0; SMILES *[NH2+][C@@H](*)C(=O)N[C@@H](CSC/C=C(\C)CC/C=C(\C)CCC=C(C)C)C(=O)N[C@@H](*)C(=O)N[C@@H](*)C(=O)N[C@@H](*)C(=O)[O-]; synonyms a farnesylated protein that ends with a CaaX sequence; MetaCyc Farnesylated-CAAX-proteins; reaction: H2O + Farnesylated-CAAX-proteins <=> PROTEIN-C-TERMINAL-S-ETC-CYSTEINE + TRIPEPTIDES (rxn45633)
Meromycolyl-ACP (cpd36423): formula C17H29N3O9PR3S, charge 0; SMILES *CCC(=O)SCCNC(=O)CCNC(=O)[C@H](O)C(C)(C)COP(=O)([O-])OC[C@H]([NH2+]*)C(*)=O; synonyms O-(S-(2,3-saturated)-acylpantetheine-4'-phosphoryl)-L-serine residue; O-(S-2,3-saturated acylpantetheine-4'-phosphoryl)-L-serine(1-) residue; O-(S-2,3-saturated meromycolylpantetheine-4'-phosphoryl)serine residue; a meromycolyl-[acp]; a meromycolyl-[acyl-carrier-protein]; MetaCyc Meromycolyl-ACP; ChEBI 142233, 78785; reaction: NAD + Meromycolyl-ACP <=> NADH + H+ + Trans-Delta2-meromycolyl-ACP (rxn47635)
Branched-truncated-alpha-1-6-mannans (cpd36424): formula C30H50O26R2, charge 0; SMILES *O[C@@H]1O[C@H](CO[C@@H]2O[C@H](CO[C@@H]3O[C@H](CO[C@@H]4O[C@H](CO)[C@@H](O*)[C@H](O)[C@@H]4O)[C@@H](O)[C@H](O)[C@@H]3O)[C@@H](O)[C@H](O)[C@@H]2O[C@@H]2O[C@H](CO)[C@@H](O)[C@H](O)[C@@H]2O)[C@@H](O)[C@H](O)[C@@H]1O; synonyms a branched alpha-(1,6)-D-mannan with truncated side chain; MetaCyc Branched-truncated-alpha-1-6-mannans; reaction: H2O + Branched-alpha-1-6-mannans <=> 3-O-alpha-D-Mannopyranosyl-alpha-D-mannopyranose + Branched-truncated-alpha-1-6-mannans (rxn43258)
1-Alpha-Linolenoyl-L-Phosphatidate (cpd36425): formula C22H34O8PR, charge -2; SMILES *C(=O)O[C@H](COC(=O)CCCCCCC/C=C\C/C=C\C/C=C\CC)COP(=O)([O-])[O-]; synonyms a 1-alpha-linolenoyl 2-acyl-sn-glycerol 3-phosphate; MetaCyc 1-Alpha-Linolenoyl-L-Phosphatidate; reaction: O2 + 2 H+ + 2 Reduced-ferredoxins + 1-Linoleoyl-L-Phosphatidate <=> 2 H2O + 2 Oxidized-ferredoxins + 1-Alpha-Linolenoyl-L-Phosphatidate (rxn46656)
L-methionyl-L-aspartyl-Protein (cpd36427): formula C9H15N2O4RS, charge 0; SMILES *C(=O)[C@H](CC(=O)[O-])NC(=O)[C@@H]([NH3+])CCSC; synonyms Met-Asp zwitterionic residue; N-terminal L-methionyl-L-aspartate residue; an N-terminal-L-methionyl-L-aspartyl-[protein]; methionylaspartyl zwitterionic residue; MetaCyc L-methionyl-L-aspartyl-Protein; ChEBI 133045; reaction: Acetyl-CoA + L-methionyl-L-aspartyl-Protein <=> CoA + H+ (rxn44237)